Pathway figure: Dynamics and Design Principles of a Basic Regulatory Architecture Controlling Metabolic Pathways
Paper: Dynamics and Design Principles of a Basic Regulatory Architecture Controlling Metabolic Pathways. Chen-Shan Chin, et al. PLoS Biol. 2008 Jun;6(6):e146. PMC2429954, F1
Automatic matches of the figure's words to Homo sapiens gene names (unchecked): SRR, DDX39B, DDX39A, SLC7A9, CD4, CD7, CD5, DLEU1, CD8A, CD8B, DLEU2, PRRC2A

Caption: Enzymes are labeled next to their respective reactions, indicated by dark green arrows for the leucine and valine biosynthesis pathways, and light green for the isoleucine pathway. Metabolites are shown as blue circles, with the final end products and the key intermediate αIPM labeled on the figure. Allosteric regulation of enzymes by end products is shown by the black lines. The transcription factors Gcn4 and Leu3 are shown as boxes, with arrows to the genes displaying the fact that they are thought to potentially regulate all the genes in the pathway. Leu3 activity is dependent on αIPM level, as shown by the red arrow. For completeness, we include the arrow showing that Leu3 expression is thought to be Gcn4-dependent. See the text for further description on how the pathway is thought to be activated under starvation conditions.
